Relations of Homo sapiens LINC02613 in Comparative Toxicogenomics Database, through Pathway Commons

LINC02613 is affected by aflatoxin B1 [PMID 30157460]; benzo[e]pyrene [PMID 30157460]; gold molecular entity [PMID 34973136]; methapyrilene [PMID 30157460].